Subunit: NT5E
Organism: Homo sapiens

Complexes listed under this subunit:
1. Adenosine_byNT5E_and_SLC29A1: NT5E, SLC29A1 [CellChatDB, CellPhoneDB]
2. Adenosine_byNT5E_and_SLC29A3: NT5E, SLC29A3 [CellChatDB, CellPhoneDB]
3. Adenosine_byNT5E_and_SLC29A4: NT5E, SLC29A4 [CellChatDB, CellPhoneDB]
4. NT5E x2 [PDB; PDB:8znz, PDB:6hxw, PDB:7jv9, PDB:9i1h, PDB:7jv8, PDB:6xue, PDB:6ye1, PDB:7bbj]